RNF213: innate immunity interactions
Curated in InnateDB. Organism: Homo sapiens.

TRIM23 interacts with RNF213 (physical association). two hybrid, PMID 25416956